Pathway figure: Working model of metabolic risk factor-induced two-way stimulatory immune checkpoint amplification and systemic/tissue inflammation
Paper: Metabolism-associated danger signal-induced immune response and reverse immune checkpoint-activated CD40+ monocyte differentiation. Jin Dai, et al. J Hematol Oncol. 2017;10:141. PMC5525309, F6
Possible Homo sapiens genes, matched automatically to the figure's text: STAT3, APC, CD40, LPL

Caption: Working model of metabolic risk factor-induced two-way stimulatory immune checkpoint amplification and systemic/tissue inflammation. Metabolic risk factors, such as HHcy, uremic toxins, and other RF,, stimulate two-way stimulatory immune checkpoint amplification in TC, APC (MC), and possibly in PL via MADS recognition. In response to metabolic RF stimulation, metabolic sensors mediate TC activation via MAPK/NF-κB/calcineurin pathway, APC inflammation via STAT3MAPK/NF-κB pathway, MC differentiation via DNA hypomethylation, and possibly sCD40L production in PL via MAPK/NF-κB activation. TC activation and APC inflammation finally result in inflammatory cytokine production and systemic/tissue inflammation. Words in red emphasize our newly proposed signal pathway. Abbreviation: APC antigen present cell, HHcy hyperhomocysteinemia, MC monocyte, MAPK mitogen-activated protein kinase, MADS metabolism-associated danger signal, NF-κB nuclear factor κB, RF risk factor, PL platelet, STAT3 signal transducers and activator of transcription-3, sCD40L soluble CD40 ligand, TC T cell
